A KEGG ortholog group

## Pathways
* Lysosome (map04142)
* Alcoholism (map05034)

## Diseases
* H syndrome (H00815)

## Functional classification
* KEGG Orthology (KO) > Brite Hierarchies > Protein families: signaling and cellular processes > Transporters
* Transporters > Solute carrier family (SLC) > SLC29: Facilitative nucleoside transporter

The ortholog described above: solute carrier family 29 (equilibrative nucleoside transporter), member 1/2/3
KEGG ortholog K15014
Symbol: SLC29A1_2_3, ENT1_2_3

## Genes in model organisms
* Homo sapiens (human): SLC29A1, SLC29A2, SLC29A3
* Mus musculus (house mouse): Slc29a2, Slc29a1, Slc29a3
* Drosophila melanogaster (fruit fly): Ent1, Ent2
* Caenorhabditis elegans (nematode): ent-4, ent-5, ent-6, ent-7, ent-2, ent-1
* Saccharomyces cerevisiae (budding yeast): FUN26
* Arabidopsis thaliana (thale cress): AT1G02630, ENT7, ENT1, AT3G09990, ENT6, FUR1, ENT4, AT4G05140
* Rattus norvegicus (rat): Slc29a3, Slc29a1, Slc29a2
* Danio rerio (zebrafish): slc29a1b, 100334018, slc29a3, slc29a2, slc29a1a
* Oryza sativa japonica (Japanese rice): 4343573, 4343574, 4343575, 4344923

## Cross-references
* GO: 0005337
* TC: 2.A.57.1

## References
* Baldwin SA et al. The equilibrative nucleoside transporter family, SLC29. Pflugers Arch 447:735-43 (2004) doi:10.1007/s00424-003-1103-2
